Organism: Homo sapiens

Receptors in cell-cell communication lists:
xxx: listed by Kirouac 2010

Ligand: tissue inhibitor of metalloproteinase 4 (TIMP4)